incomplete reductive TCA cycle (MetaCyc pathway; reactions matched in BKMS-react)

- pyruvate carboxylase (EC 6.4.1.1) [Homo sapiens PC; Mus musculus Pc; Saccharomyces cerevisiae S288C PYC1, PYC2; Bacillus subtilis subsp. subtilis str. 168 pyc]: ATP + pyruvate + HCO3- + H+ = ADP + phosphate + oxaloacetate
   note: intermediate (carboxybiotin-[enzyme]); natural substrates
   ids: KEGG R00344; MetaCyc PYRUVATE-CARBOXYLASE-RXN; SABIO-RK 105; BRENDA BR153
- pyruvate synthase (EC 1.2.7.1); 2-oxoacid oxidoreductase (ferredoxin) (EC 1.2.7.11); 3-methyl-2-oxobutanoate dehydrogenase (ferredoxin) (EC 1.2.7.7): pyruvate + CoA + oxidized ferredoxin = acetyl-CoA + CO2 + reduced ferredoxin + 2 H+
   note: natural substrates, generic, protein
   ids: KEGG R01196; MetaCyc PYRUFLAVREDUCT-RXN; BRENDA BR29433
- L-lactate dehydrogenase (EC 1.1.1.27) [Homo sapiens LDHAL6A, LDHAL6B, LDHA, LDHB, LDHC; Mus musculus Ldha, Ldhb, Ldhc; Bacillus subtilis subsp. subtilis str. 168 ldh]; D-lactate dehydrogenase (EC 1.1.1.28) [Escherichia coli K-12 ldhA]; malate dehydrogenase [NAD(P)+] (EC 1.1.1.299); L-2-hydroxycarboxylate dehydrogenase (NAD+) (EC 1.1.1.337); malate dehydrogenase (EC 1.1.1.37) [Homo sapiens MDH1, MDH2, PHGDH; Mus musculus Mdh1, Mdh2; Saccharomyces cerevisiae S288C MDH2, MDH1, MDH3; Escherichia coli K-12 mdh; Arabidopsis thaliana MDH1, MDH2, MDH3, At1g53240, At3g15020, At3g47520, PMDH1, PMDH2; Bacillus subtilis subsp. subtilis str. 168 mdh]; L-2-hydroxycarboxylate dehydrogenase [NAD(P)+] (EC 1.1.1.375); malate dehydrogenase (oxaloacetate-decarboxylating) (EC 1.1.1.38) [Homo sapiens ME2; Mus musculus Me2; Saccharomyces cerevisiae S288C MAE1; Escherichia coli K-12 maeA; Bacillus subtilis subsp. subtilis str. 168 mleA, maeA, malS]; hydroxypyruvate reductase (EC 1.1.1.81) [Homo sapiens GRHPR; Mus musculus Grhpr; Saccharomyces cerevisiae S288C GOR1; Escherichia coli K-12 ghrA, ghrB; Arabidopsis thaliana HPR2, HPR3]; malate dehydrogenase (NADP+) (EC 1.1.1.82) [Arabidopsis thaliana At5g58330]; 3-isopropylmalate dehydrogenase (EC 1.1.1.85) [Saccharomyces cerevisiae S288C LEU2; Escherichia coli K-12 leuB; Arabidopsis thaliana IMDH1, IMDH2, IMDH3; Bacillus subtilis subsp. subtilis str. 168 leuB]; phosphoglycerate dehydrogenase (EC 1.1.1.95) [Homo sapiens PHGDH; Mus musculus Phgdh; Saccharomyces cerevisiae S288C SER33, SER3; Escherichia coli K-12 serA; Arabidopsis thaliana PGDH1, PGDH2, PGDH3; Bacillus subtilis subsp. subtilis str. 168 serA]; diiodophenylpyruvate reductase (EC 1.1.1.96): (S)-malate + NAD+ = oxaloacetate + NADH + H+
   note: natural substrates
   ids: KEGG R00342; MetaCyc MALATE-DEH-RXN,RXN-10813_WOP; SABIO-RK 113; BRENDA BR29300,BS188027
- fumarate hydratase (EC 4.2.1.2) [Homo sapiens FH; Mus musculus Fh; Saccharomyces cerevisiae S288C FUM1; Escherichia coli K-12 fumA, fumB, fumC, fumD, fumE; Arabidopsis thaliana FUM1, FUM2; Bacillus subtilis subsp. subtilis str. 168 fumC]; (S)-2-methylmalate dehydratase (EC 4.2.1.34): (S)-malate = fumarate + H2O
   note: natural substrates
   ids: KEGG R01082; MetaCyc FUMHYDR-RXN; SABIO-RK 256; BRENDA BR3389
- 2-oxoacid oxidoreductase (ferredoxin) (EC 1.2.7.11); 2-oxoglutarate synthase (EC 1.2.7.3): 2-oxoglutarate + CoA + 2 oxidized ferredoxin = succinyl-CoA + CO2 + 2 reduced ferredoxin + 2 H+
   note: natural substrates, generic, protein
   ids: KEGG R01197; MetaCyc 2-OXOGLUTARATE-SYNTHASE-RXN; BRENDA BR50765
- succinate dehydrogenase (electrogenic, proton-motive force generating) (EC 7.1.1.12); succinate dehydrogenase (EC 1.3.5.1) [Homo sapiens SDHA, SDHB; Mus musculus Sdha, Sdhb; Saccharomyces cerevisiae S288C SDH1, SDH2, YJL045W; Escherichia coli K-12 frdA, frdB, sdhA, sdhB; Arabidopsis thaliana SDH1-1, SDH1-2, SDH2-1, SDH2-2, SDH2-3; Bacillus subtilis subsp. subtilis str. 168 sdhA, sdhB]: succinate + menaquinone + 2 H+[side 1] = fumarate + menaquinol + 2 H+[side 2]
   note: Menaquinone is a poor electron acceptor from succinate and this reaction is energetically unfavourable. Succinate:menaquinone oxidoreductase activity is specifically inhibited by agents which dissipate the membrane potential implicating the proton gradient as a driving force. In this model the protons for menaquinone reduction are taken up from the periplasm, the protons liberated upon succinate oxidation are released to the cytoplasm and both reactions are linked by the transfer of electrons through the enzyme |CITS: [9799121]| (see also |CITS: [17154542]|); natural substrates
   ids: MetaCyc R601-RXN,RXN-21394; SABIO-RK 7838; BRENDA BR53482
- acetate-CoA ligase (ADP-forming) (EC 6.2.1.13); succinate-CoA ligase (GDP-forming) (EC 6.2.1.4) [Homo sapiens SUCLG1, SUCLG2; Mus musculus Suclg1, Suclg2]; succinate-CoA ligase (ADP-forming) (EC 6.2.1.5) [Homo sapiens SUCLG1, SUCLA2; Mus musculus Suclg1, Sucla2; Saccharomyces cerevisiae S288C LSC1, LSC2; Escherichia coli K-12 sucC, sucD; Arabidopsis thaliana At5g08300, At5g23250, At2g20420; Bacillus subtilis subsp. subtilis str. 168 sucC, sucD]: ATP + succinate + CoA = ADP + phosphate + succinyl-CoA
   note: natural substrates
   ids: KEGG R00405; MetaCyc SUCCCOASYN-RXN; SABIO-RK 260; BRENDA BR88
Gene names in square brackets are Swiss-Prot proteins with that EC number.